# Hp(2-20)
Type: peptide

Targets:
1. FPR2 [FPR2] (agonist; human; PMID 11602630)
2. FPR3 [FPR3] (agonist, full agonist; pEC50 5.0; human; PMID 11602630)